Left side:
- a 1,2-diacyl-sn-glycero-3-phosphate [1,2-diacyl-sn-glycerol 3-phosphate(2−)]: CHEBI:58608; formula C5H5O8PR2, charge -2; SMILES [1*]C(=O)OC[C@H](COP(=O)([O-])[O-])OC([2*])=O
- H2O [water]: CHEBI:15377; formula H2O, charge 0; SMILES O
Right side:
- a 1-acyl-sn-glycero-3-phosphate [1-acyl-sn-glycerol 3-phosphate(2−)]: CHEBI:57970; formula C4H6O7PR, charge -2; SMILES *C(=O)OC[C@@H](O)COP(=O)([O-])[O-]
- a fatty acid [fatty acid anion]: CHEBI:28868; formula CO2R, charge -1; SMILES *C(=O)[O-]
- H(+) [hydron]: CHEBI:15378; formula H, charge 1; SMILES [H+]
Reaction SMILES (left to right): [1*]C(=O)OC[C@H](COP(=O)([O-])[O-])OC([2*])=O.[H]O[H]>>*C(=O)OC[C@@H](O)COP(=O)([O-])[O-].*C(=O)[O-].[H+]
Status: approved, chemically balanced.

Enzymes curated in Swiss-Prot (1 proteins, 1 organisms):
- Saccharomyces cerevisiae (strain ATCC 204508 / S288c) (Baker's yeast): LPL1, Lipid droplet phospholipase 1 (Q08448; physiological direction left-to-right; experimental; PMID:25014274)

Literature: PMID:25014274

These participants make up RHEA:44420: a 1,2-diacyl-sn-glycero-3-phosphate + H2O = a 1-acyl-sn-glycero-3-phosphate + a fatty acid + H(+)
Specific form of: a glycerophospholipid + H2O = a 1-acyl-sn-glycero-3-phospholipid + a fatty acid + H(+) (RHEA:67420)
General form of 2 reaction(s):
- a 1-(9Z-octadecenoyl)-2-acyl-sn-glycero-3-phosphate + H2O = 1-(9Z-octadecenoyl)-sn-glycero-3-phosphate + a fatty acid + H(+) (RHEA:62052)
- 1,2-dihexadecanoyl-sn-glycero-3-phosphate + H2O = 1-hexadecanoyl-sn-glycero-3-phosphate + hexadecanoate + H(+) (RHEA:63304)
